urate conversion to allantoin I

Organism: Arabidopsis thaliana
Source: AraCyc PMN 17

Identifier: PWY-5691
Pathway class: Urate Degradation
Linked pathways: (S)-(+)-allantoin -> Allantoin Degradation
References: PMID 20167108, 20511299, 11891236, 16317038, 16462750, 23760935, 10567345, 17567580, 20826786

Summary:
Supporting evidence for this pathway in Arabidopsis thaliana col: This pathway is on the list of Accept-If-Predicted Pathways (AIPP) generated for the COMET project, which includes pathways that are present widely throughout the plant kingdom. The AIPP list contains pathways that are automatically accepted if they are predicted for any plant species database. However, AIPP pathways are not automatically imported into databases if they are not predicted by the Pathologic program. Summary from MetaCyc: The purine degradation pathway plays an important role in nitrogen metabolism in most organisms. The final product of de novo purine biosynthesis, IMP, is degraded through sequential enzymatic steps into urate, which contains a high level of nitrogen [PMID 11891236] (see purine nucleotides degradation I (plants)). In most organisms, including some bacteria, plants, and certain animals, urate is metabolized via a common pathway, producing the stereospecific form (S)-(+)-allantoin as the final product [PMID 16317038]. Some organisms that are not able to degrade urate include humans, apes, birds and reptiles [PMID 16462750]. It has previously been thought that allantoin is formed from urate in a single step, catalyzed by urate oxidase. However, it is now established that the process involves three different enzymes [PMID 16462750]. In the first step of the pathway urate is oxidized to (S)-5-hydroxyisourate. The oxidation can be carried out by two distinct enzymes: eukaryotes and some bacteria use EC 1.7.3.3, as described in this pathway variant, while some prokaryotes possess EC 1.14.13.113, as described in urate conversion to allantoin II [PMID 23760935]. (S)-5-hydroxyisourate is relatively unstable, and indeed decomposes in vitro to yield allantoin. However, this spontaneous reaction is unlikely to be physiologically relevant, because spontaneous decomposition yields racemic allantoin, while organisms contain mostly the (S)-(+)-allantoin enantiomer. An enzyme that catalyzes the hydrolysis of the N1-C6 bond of (S)-5-hydroxyisourate, forming (S)-2-oxo-4-hydroxy-4-carboxy-5-ureidoimidazoline, has been discovered and isolated from Glycine max [PMID 10567345]. An enzyme that catalyzes the decarboxylation of (S)-2-oxo-4-hydroxy-4-carboxy-5-ureidoimidazoline to (S)-(+)-allantoin was first discovered in mouse [PMID 16462750] and later purified from Arabidopsis thaliana [PMID 20167108, 20511299], Bacillus subtilis [PMID 17567580] and Klebsiella pneumoniae [PMID 20826786]. This pathway is part of various metaboilc processes, including both degradative pathways, such as the degradation of purines to glyoxylate and urea or ammonia, and biosynthetic pathways, such as the plant biosynthesis of ureides, which is part of the mechanism used by tropical legumes to trasport the nitrogen fixed by their bacterial symbionts in the root nodules to the rest of the plant (see ureide biosynthesis).

Reactions in order:
1. urate + dioxygen + H2O => (S)-5-hydroxyisourate + hydrogen peroxide (EC 1.7.3.3; URATE-OXIDASE-RXN)
   enzyme: factor independent urate hydroxylase, encoded by AT2G26230
2. (S)-5-hydroxyisourate + H2O => (S)-2-oxo-4-hydroxy-4-carboxy-5-ureidoimidazoline + H+ (EC 3.5.2.17; 3.5.2.17-RXN)
   enzyme: hydroxyisourate hydrolase, encoded by AT5G58220.1
3. H+ + (S)-2-oxo-4-hydroxy-4-carboxy-5-ureidoimidazoline => (S)-(+)-allantoin + CO2 (EC 4.1.1.97; RXN-6201)
   enzyme: OHCU decarboxylase, encoded by AT5G58220.1

Genes (2): AT2G26230, TTL
